Reaction: Spike glycoprotein + m336 scFv-pep <-> Receptor-inhibitor complex (SABIO-RK)

Middle East respiratory syndrome-related coronavirus: enzyme, S (K9N5Q8). Source: Engineering a Novel Antibody-Peptide Bispecific Fusion Protein Against MERS-CoV (PMID 31690009).
  - Spike glycoprotein + m336 scFv-pep => Receptor-inhibitor complex